Reaction: Aphidicolan-16beta-ol (MNXM1364483) = aphidicolin (MNXM735896)
Not balanced or not checked.

The same reaction in each source database:
- ModelSEED: Aphidicolan-16beta-ol = Aphidicolin

Names: R06316

Source identifiers: ModelSEED rxn04189
MetaNetX MNXR149495
